MRS6 (SGD:S000005897)
Organism: Saccharomyces cerevisiae S288C
Type: Gene Ontology causal activity model

Annotated activities:
- MRS6 acts in protein geranylgeranylation [PMID 12972569]
- MRS6 acts in endoplasmic reticulum to Golgi vesicle-mediated transport [PMID 8132658]
- MRS6 acts in protein targeting to membrane [PMID 8183917]
- MRS6 has small GTPase binding [PMID 12972569]
Other statements:
- MRS6 (contributes to Rab geranylgeranyltransferase activity) [PMID 8183917]
- MRS6 (located in cytoplasm) [PMID 22842922]
- MRS6 (located in cytosol) [PMID 26928762]
- MRS6 (located in membrane) [PMID 9202009]
- MRS6 (located in nucleus) [PMID 22842922]
- MRS6 (part of Rab-protein geranylgeranyltransferase complex) [PMID 8583924]